Relations of Homo sapiens PID1 in Comparative Toxicogenomics Database, through Pathway Commons
This database curates links between chemicals and genes. Its gene-to-gene pairs are inferred by rule, often only because both genes are linked to the same chemical, so the cited papers may not show a direct effect.

PID1 has its expression controlled by INS [PMID 28628672]; NOG [PMID 27188386]; TGFB1 [PMID 30165855].
PID1 is affected by (-)-epigallocatechin 3-gallate [PMID 22079256]; 17beta-estradiol [PMID 17404688, 20660070, 22574217, 30165855]; 2,2',5,5'-tetrachlorobiphenyl [PMID 36804509]; 2,3,7,8-tetrachlorodibenzodioxine [PMID 11489354, 32109520]; 2-palmitoylglycerol [PMID 37199045]; 3-isobutyl-1-methyl-7H-xanthine [PMID 28628672]; 4-aminosalicylic acid [PMID 32816093]; 8-Br-cAMP [PMID 20147733]; Arsenic [PMID 32525701]; Iproniazid [PMID 32816093]; Metaproterenol [PMID 32816093]; N(alpha)-methyl-L-tryptophan [PMID 31054353]; O-methyleugenol [PMID 32234424]; S-(1,2-dichlorovinyl)-L-cysteine [PMID 35811015]; Trihexyphenidyl [PMID 32816093]; aflatoxin B1 [PMID 19770486, 20106945, 22100608, 27153756, 30157460]; alatrofloxacin [PMID 32816093]; albuterol [PMID 32816093]; aldehyde [PMID 25014914]; alpidem [PMID 32816093]; amikacin [PMID 32816093]; amodiaquine [PMID 32816093]; aristolochic acid A [PMID 33212167]; benzatropine [PMID 32816093]; benzo[a]pyrene [PMID 19770486, 26001963, 27901495, 30157460, 32234424].
PID1 is affected by benzo[e]pyrene [PMID 30157460]; biperiden [PMID 32816093]; bis(2-ethylhexyl) phthalate [PMID 31163220]; bisphenol A [PMID 28628672, 31601247]; butanal [PMID 26079696]; cisplatin [PMID 27392435]; crocidolite asbestos [PMID 24160326, 25757056]; cyclosporin A [PMID 20106945]; dexamethasone [PMID 28628672]; diazinon [PMID 22964155]; diclofenac [PMID 32816093]; disodium selenite [PMID 24383545]; dorsomorphin [PMID 27188386]; doxorubicin [PMID 29803840]; entacapone [PMID 32816093]; entinostat [PMID 26272509, 27188386]; esmolol [PMID 32816093]; ethambutol [PMID 32816093]; etodolac [PMID 32816093]; fexofenadine [PMID 32816093]; fludrocortisone [PMID 32816093]; flutamide [PMID 32816093]; folic acid [PMID 21867686]; hydroxyzine [PMID 32816093]; indometacin [PMID 28628672].
PID1 is affected by isoniazide [PMID 32816093]; levofloxacin [PMID 32816093]; lipopolysaccharide [PMID 35811015]; mebendazole [PMID 32816093]; methapyrilene [PMID 30157460]; methylmercury chloride [PMID 28001369]; mono(2-ethylhexyl) phthalate [PMID 36695872]; nefazodone [PMID 32816093]; nevirapine [PMID 32816093]; nomifensine [PMID 32816093]; panobinostat [PMID 27188386]; penbutolol [PMID 32816093]; pentanal [PMID 26079696]; perfluorononanoic acid [PMID 32588087]; perfluorooctane-1-sulfonic acid [PMID 32588087]; perfluorooctanoic acid [PMID 32588087]; permethrin [PMID 37047231]; pioglitazone [PMID 32816093]; pirprofen [PMID 32816093]; potassium chromate [PMID 22079256]; procyclidine [PMID 32816093]; progesterone [PMID 17404688, 20660070]; promethazine [PMID 32816093]; propanal [PMID 26079696]; protein kinase inhibitor [PMID 28003376].
PID1 is affected by protriptyline [PMID 32816093]; rotenone [PMID 29955902]; sodium arsenite [PMID 29301061, 29361514, 37682722]; temozolomide [PMID 31758290]; tert-butyl hydroperoxide [PMID 15336504]; trazodone [PMID 32816093]; trichostatin A [PMID 24935251]; troglitazone [PMID 32816093]; valproic acid [PMID 24383497, 24935251, 25979313, 28001369]; zafirlukast [PMID 32816093].